Pathway: polypeptide chain elongation
Organism: Caulobacter vibrioides (strain NA1000 / CB15N) (Caulobacter crescentus)

Class: Protein biosynthesis

Member: Elongation factor P, gene efp (CCNA_00758), UniProt B8H1A0
  Location: Cytoplasm
  Function: Involved in peptide bond synthesis. Stimulates efficient translation and peptide-bond synthesis on native or reconstituted 70S ribosomes in vitro. Probably functions indirectly by altering the affinity of the ribosome for aminoacyl-tRNA, thus increasing their reactivity as acceptors for peptidyl transferase.
  Evidence for the pathway: by sequence model
